# nicotinate-nucleotide:dimethylbenzimidazole phospho-D-ribosyltransferase
KEGG reaction R04148

[Equation]
Nicotinate D-ribonucleotide + Dimethylbenzimidazole <=> Nicotinate + N1-(5-Phospho-alpha-D-ribosyl)-5,6-dimethylbenzimidazole + H+

[Compounds]
H+ (C00080, H)
Nicotinate (C00253, C6H5NO2)
Nicotinate D-ribonucleotide (C01185, C11H15NO9P)
Dimethylbenzimidazole (C03114, C9H10N2)
N1-(5-Phospho-alpha-D-ribosyl)-5,6-dimethylbenzimidazole (C04778, C14H19N2O7P)

[Substrate-product pairs]
Nicotinate / Nicotinate D-ribonucleotide (RC00033)
Dimethylbenzimidazole / N1-(5-Phospho-alpha-D-ribosyl)-5,6-dimethylbenzimidazole (RC00063)

[Pathways]
Porphyrin metabolism (map00860)
Metabolic pathways (map01100)
Biosynthesis of cofactors (map01240)

[Modules]
Cobalamin biosynthesis, cobyrinate a,c-diamide => cobalamin (M00122)

[Enzymes]
nicotinate-nucleotide---dimethylbenzimidazole phosphoribosyltransferase (EC 2.4.2.21)

[Orthologs]
nicotinate-nucleotide--dimethylbenzimidazole phosphoribosyltransferase (cobU, cobT, K00768): E. coli cobT

[Cross-references]
RHEA: 11199
